Macrod2 (MGI:MGI:1920149)
GO-CAM causal activity model. Organism: Mus musculus.

Annotated activities:
- Macrod2 acts causally upstream of or within response to bacterium [PMID 23012479]